# TCF4 (transcription factor 4)

Organism: Homo sapiens
Source: TRRUST v2
Content: regulatory links found by sentence-based text mining and checked by hand

Activated targets (10):
- NOTUM (notum, palmitoleoyl-protein carboxylesterase): PMID 18429952
- ABCB1 (ATP binding cassette subfamily B member 1): PMID 20459685
- NRXN1 (neurexin 1): PMID 22777675
- VEGFA (vascular endothelial growth factor A): PMID 15940626
- MYC (MYC proto-oncogene, bHLH transcription factor): PMID 21533051, 15928669, 19561604, 19662654, 19778454
- VIM (vimentin): PMID 12750294
- CNTNAP2 (contactin associated protein 2): PMID 22777675
- CCND1 (cyclin D1): PMID 20459685, 19662654, 19778454
- PLD1 (phospholipase D1): PMID 20442281
- CLEC4C (C-type lectin domain family 4 member C): PMID 20483924

Repressed targets (3):
- HECA (HECA ribonucleoprotein granule regulator): PMID 22100912
- MITF (melanocyte inducing transcription factor): PMID 21519923
- PTEN (phosphatase and tensin homolog): PMID 21132538

Targets, direction not stated (12):
- DEFA6 (defensin alpha 6): PMID 19221600
- WNT4 (Wnt family member 4): PMID 21436631
- BCL2 (BCL2 apoptosis regulator): PMID 23671559
- SKP2 (S-phase kinase associated protein 2): PMID 19174556
- KLF4 (KLF transcription factor 4): PMID 18977346
- VCAN (versican): PMID 19269971
- DEFA5 (defensin alpha 5): PMID 19221600
- LGR5 (leucine rich repeat containing G protein-coupled receptor 5): PMID 21436631
- JUN (Jun proto-oncogene, AP-1 transcription factor subunit): PMID 19671687
- BIRC5 (baculoviral IAP repeat containing 5): PMID 19131553, 19662654, 19778454
- CD44 (CD44 molecule (IN blood group)): PMID 16311123
- FST (follistatin): PMID 24667650
